Curated chemical-gene interactions, Comparative Toxicogenomics Database
Organism: Mus musculus

The compound results in increased expression of protein:
- Ifng, Il10, Il17a, Il6, Tnf (PMID 28870655)

The compound results in increased expression of mRNA:
- Col1a1, Col1a2, Col3a1 (PMID 19219932)

The compound results in decreased expression of protein:
- Itga4 (PMID 23746315)

Effects on cell and tissue processes:
- the compound results in increased lymphocyte migration into lymphoid organs, in Peritoneal Cavity, B-Lymphocyte Subsets (PMID 23746315)
- the compound results in increased negative regulation of CD4-positive, CD25-positive, alpha-beta regulatory T cell differentiation, in Spleen, T-Lymphocytes, Regulatory (PMID 28870655)
- the compound results in increased negative regulation of T cell differentiation, in Peritoneum, T-Lymphocytes (PMID 28870655)
- the compound results in increased positive regulation of B cell activation, in Peritoneal Cavity, B-Lymphocyte Subsets (PMID 23746315)
- the compound results in increased positive regulation of B cell differentiation, in Spleen, B-Lymphocytes (PMID 28870655)
- the compound results in increased positive regulation of B cell differentiation, in Peritoneum, B-Lymphocytes (PMID 28870655)
- the compound results in increased positive regulation of collagen biosynthetic process, in Lung (PMID 28870655)
- the compound results in increased positive regulation of collagen biosynthetic process, in Pleura (PMID 28870655)
- the compound results in increased positive regulation of lymphocyte migration, in Pleural Cavity, B-Lymphocyte Subsets (PMID 23746315)
- the compound results in increased positive regulation of T-helper 17 type immune response, in Serum (PMID 28870655)

Compound: Asbestos, Amphibole (MeSH D017636)
